Pathway figure: [4 + 4] cycloaddition pathway starting from 1a, 2a, and protonated C5
Paper: Organocatalytic Enantioselective [4 + 4] Cycloadditions of Furan Ortho‐Quinodimethanes. Niklas Lawaetz Østergaard, et al. Angew Chem Int Ed Engl. 2025 Aug 29;64(41). PMC12501670, F2

Caption: Overview of the [4 + 4] cycloaddition pathway starting from 1a, 2a, and protonated C5. The blue and grey pathway lead to the formation of the two enantiomers cis‐3a and ent‐cis‐3a, respectively. A plain line indicates the direct connection of two ground‐state structures without exploring their associated TS. All energies are Gibbs free energies in kcal mol−1 relative to the sum of 1a, 2a, and protonated C5. The TSs and intermediates shown are those leading to the observed enantiomer cis‐3a
